glyceric acid
Danio rerio, Comparative Toxicogenomics Database, MeSH C042971

Effects on cell and tissue processes:
- [bisphenol AF affects carbohydrate metabolic process] which affects the abundance of glyceric acid, in Tissues (PMID 36152365)
